MNXR189421: taurine:(acceptor) oxidoreductase (deaminating)

Reaction: AH2 + sulfoacetaldehyde + NH4(+) = taurine + A + H2O
Not balanced or not checked.
EC numbers: 1.4.99.2 (taurine dehydrogenase)

The same reaction in each source database:
- ModelSEED rxn07197 (taurine:(acceptor) oxidoreductase (deaminating); R07167): H2O + Taurine + A = NH3 + Sulfoacetaldehyde + AH2
